# palmitoyl-CoA:L-serine C-palmitoyltransferase (decarboxylating)
KEGG reaction R01281

Equation
Palmitoyl-CoA + L-Serine <=> 3-Dehydrosphinganine + CoA + CO2

Compounds
  CoA (C00010, C21H36N7O16P3S)
  CO2 (C00011, CO2)
  L-Serine (C00065, C3H7NO3)
  Palmitoyl-CoA (C00154, C37H66N7O17P3S)
  3-Dehydrosphinganine (C02934, C18H37NO2)

Substrate-product pairs
  CoA / Palmitoyl-CoA (RC00004)
  Palmitoyl-CoA / 3-Dehydrosphinganine (RC02725)
  L-Serine / 3-Dehydrosphinganine (RC02849)

Pathways
  Sphingolipid metabolism (map00600)
  Metabolic pathways (map01100)

Modules
  Ceramide biosynthesis (M00094)
  Sphingosine biosynthesis (M00099)

Enzymes
  serine C-palmitoyltransferase (EC 2.3.1.50)

Orthologs
  serine palmitoyltransferase (SPT, spt, K00654): human SPTLC1, SPTLC3, SPTLC2; budding yeast LCB2, LCB1; Arabidopsis SPT1, AT3G48790, LCB1, LCB2

Cross-references
  RHEA: 14764
